Paper: Determination of an Angiotensin II-regulated Proteome in Primary Human Kidney Cells by Stable Isotope Labeling of Amino Acids in Cell Culture (SILAC). Ana Konvalinka, et al. J Biol Chem. 2013 Aug 23;288(34):24834-24847. PMC3750178
Candidate Homo sapiens genes, from OCR of the figure and alias matching: FGF7, CXCL2, GZMK, CXCL1, CXCL11, CXCL3, CXCL13, CFB, NT5E, AGT, RBM14, RFC1, C2, DNAJB4, CXCL10, CXCL5, EIF1, CXCL14, CXCL6, CXCL8, PROS1, CXCL12, SERPINA1, SRXN1, PPBP, CXCL9, PF4
